Pathway figure: Partners in crime: Proteins implicated in RNA repeat expansion diseases
Paper: Partners in crime: Proteins implicated in RNA repeat expansion diseases. Anna Baud, et al. Wiley Interdiscip Rev RNA. 2022 Jul-Aug;13(4):e1709. PMC9539487, F4
Automatic matches of the figure's words to Homo sapiens gene names (unchecked): EIF2A, EIF3B, USP10, EIF2D, ELAVL1, CAPRIN1, G3BP1, DHX36, RAN
Automatic matches of the figure's words to Mus musculus gene names (unchecked): Eif2a, Eif3b, Usp10, Eif2d, Elavl1, G3bp1, Dhx36, Ran

Caption: Processes involving RBPs and RNAexp in cytoplasm. (a) The role of eIF2D in RAN translation initiation. Non‐canonical translation initiation factor eIF2D delivers Met‐tRNA to the P‐site of 40S ribosomal subunit at CUG codon contributing to RAN translation initiation (described for G4C2exp). A (aminoacyl) site, P (peptidyl) site, E (exit) site in the ribosome. (b) Elongation of RAN translation. DHX36 helicase unwinds G‐quadruplexes formed by RNAexp and thus facilitates ribosome processivity and production of toxic homopolymeric proteins or dipeptide repeat proteins (described for G4C2exp and CGGexp). (c) RAN translation initiation upon stress. Stress related to the presence of double‐stranded RNA (dsRNA) formed by RNAexp and RAN proteins activates PKR and PERK kinases, respectively, which catalyze phosphorylation of eIF2α. This, in turn, inhibits eIF2α‐P binding to Met‐tRNA and the formation of preinitiation complex (PIC) with 40S ribosome subunit. Under the stress, eIF2A may take over role of phosphorylated eIF2α‐P, bind Met‐tRNA and participate in translation initiation at near‐cognate start codons (described for G4C2exp and CCUGexp). (d) Stress response caused by RNAexp. RNAi pathway component, ribonuclease Dicer, cleaves dsRNA formed by RNAexp hairpin or bidirectionally transcribed CUGexp/CAGexp duplex into 21‐mer fragments. Such RNA fragments may next activate TLRs and trigger innate immune response. (e) Stress granules formation. Stress stimuli such as RNAexp and RAN proteins lead to phosphorylation of eIF2α, followed by global translation suppression and formation of stress granules (SG; described for CGGexp and G4C2exp). Moreover, G4C2exp may serve as a core component of SG and promote formation of membraneless organelles composed of different mRNAs and SG protein markers. Chronic stress may entail SG transition towards more solid‐like structures. (f) Phase separation of RNAexp and RAN protein. Homopolymeric RAN protein, polyG, binds to its own RNAexp what promotes its phase transition from liquid droplets towards gel‐like aggregates (described for CGGexp). (a–c) arrow with a dotted line, change in place and/or in time; solid lines show induction or inhibition of certain processes
